ATR recruitment to some DNA base lesions proceeds through a mismatch repair-dependent mechanism.Mismatch repair proteins may contribute directly and indirectly to ATR recognition of some times of DNA damage
ATR signaling: more than meeting at the fork. Edward A. Nam, et al. Biochem J. ;436(3):527-536. PMC3678388, F3

ATR recruitment to some DNA base lesions proceeds through a mismatch repair-dependent mechanism.Mismatch repair proteins may contribute directly and indirectly to ATR recognition of some times of DNA damage. Direct interactions between the ATR-ATRIP complex and MUTSα and MUTLα proteins may promote activation of ATR independently of RPA and single-stranded DNA. Alternatively, mismatch repair-dependent DNA processing may promote the RPA-dependent canonical ATR signaling pathway.

Possible Homo sapiens genes, matched automatically to the figure's text: ATR, ATRIP, TOPBP1
